Peptide transporter 3
Class: transporter
Family: SLC15 family of peptide transporters
Genes: human SLC15A3; mouse Slc15a3; rat Slc15a3

Ligands:
- [14C]histidine (non-selective; human; PMID 11336635)
- [3H]histidine (non-selective; human; PMID 11336635)